RNA polymerase sigma factor RpoS (rpoS RNA polymerase, rpoS, UniProt P13445)

Organism: Escherichia coli K-12

Regulation:
RNA polymerase sigma factor RpoS activates (+) Promoter
Oxygen activates (+) RNA polymerase sigma factor RpoS

Function:
Sigma factors are initiation factors that promote the attachment of RNA polymerase to specific initiation sites and are then released. This sigma factor is the master transcriptional regulator of the stationary phase and the general stress response. Controls, positively or negatively, the expression of several hundred genes, which are mainly involved in metabolism, transport, regulation and stress management.